EC 2.7.11.19: phosphorylase kinase (BRENDA) (part 5 of 6)

Priddy, T.S.; MacDonald, B.A.; Heller, W.T.; Nadeau, O.W.; Trewhella, J.; Carlson, G.M. Ca2+-induced structural changes in phosphorylase kinase detected by small-angle X-ray scattering (2005), Protein Sci., 14, 1039-1048.
Organisms: Oryctolagus cuniculus
Protein: New Zealand white rabbits
Natural substrates and products: ATP + glycogen phosphorylase b -> ADP + glycogen phosphorylase a
Cofactors: ATP; Calmodulin (identical with the delta subunit)
Metals and ions: Ca2+ (activates, binding structure modeling, Ca2+-binding induces structural perturbation of the subunits and promotes redistribution of density throughout the lobes and bridges of the enzyme structure)
Source tissue: skeletal muscle
Subunits: hexadecamer ((alphabetagammadelta)4); calmodulin is identical with the delta subunit, X-ray light-scattering structure modeling of unactivated enzyme or enzyme after structural changes induced by Ca2+-binding, structure analysis, overview
Molecular weight: 1300000 Da
Names used: PhK

Nadeau, O.W.; Gogol, E.P.; Carlson, G.M. Cryoelectron microscopy reveals new features in the three-dimensional structure of phosphorylase kinase (2005), Protein Sci., 14, 914-920.
Organisms: Oryctolagus cuniculus
Natural substrates and products: ATP + glycogen phosphorylase b -> ADP + glycogen phosphorylase a (regulatory enzyme in the activation cascade of glycogenolysis)
Substrates and products: ATP + glycogen phosphorylase b -> ADP + glycogen phosphorylase a
Cofactors: ATP; Calmodulin (identical with the delta subunit)
Metals and ions: Ca2+ (dependent on); Mg2+
Source tissue: skeletal muscle
Subunits: hexadecamer ((alphabetagammadelta)4); calmodulin is identical with the delta subunit, determination and analysis of enzyme three-dimensional structure with a resolution of 25 A by cryoelectron microscopy
Molecular weight: 1300000 Da
pH optimum: 6.8 (assay at)
Temperature optimum: 30 °C (assay at)
Names used: PhK

Archila, S.; King, M.A.; Carlson, G.M.; Rice, N.A. The cytoskeletal organizing protein Cdc42-interacting protein 4 associates with phosphorylase kinase in skeletal muscle (2006), Biochem. Biophys. Res. Commun., 345, 1592-1599.
Organisms: Oryctolagus cuniculus
Protein: isozyme PhKalpha
Natural substrates and products: key enzyme in regulating glycogenolytic flux in skeletal muscle in response to changing energy demands, phosphorylase kinase associates with the cytoskeletal organizing protein Cdc42-interacting protein 4, CIP4, in vivo in skeletal muscle, the cognate binding domain on CIP4 lies between residues 398 and 545, the interaction is independent of the SH3 domain
Source tissue: myoblast; myotube; skeletal muscle
Cloning: two hybrid rabbit DNA library screening using the yeast strain EGY48 and a C-terminal fragment of isozyme PhKalpha, expression of the enzyme and interaction partners in C2C12 cells
Names used: PhK

Makeeva, V.F.; Chebotareva, N.A.; Andreeva, I.E.; Livanova, N.B.; Kurganov, B.I. Interaction of phosphorylase kinase from rabbit skeletal muscle with flavin adenine dinucleotide (2006), Biochemistry (Moscow), 71, 652-657.
Organisms: Oryctolagus cuniculus
Natural substrates and products: ATP + glycogen phosphorylase b -> ADP + phosphorylated glycogen phosphorylase b; interaction of flavin adenine dinucleotide, FAD, with rabbit skeletal muscle phosphorylase kinase, FAD prevents the formation of the enzyme-glycogen complex in a cooperative manner, but exerts practically no effect on the phosphorylase kinase activity, the complex of glycogen metabolism enzymes in protein-glycogen particles may function as a flavin depot in skeletal muscle
Cofactors: ATP
Metals and ions: Ca2+ (required for complex formation); Mg2+ (required for complex formation and activity)
Inhibitors (-): FAD prevents the formation of the enzyme-glycogen complex in a cooperative manner, but exerts practically no effect on the phosphorylase kinase activity, in the presence of 1 M trimethylamine-N-oxide, FAD has an inhibitory effect on self-association of phosphorylase kinase
KM: kinetics of phosphorylase kinase-glycogen complex formation
Source tissue: skeletal muscle
pH optimum: 6.8 (assay at)
Temperature optimum: 26 °C (assay at)
Purification: native enzyme from skeletal muscle by anion exchange chromatography to homogeneity

Sijens, P.E.; Smit, G.P.; Borgdorff, M.A.; Kappert, P.; Oudkerk, M. Multiple voxel 1H MR spectroscopy of phosphorylase-b kinase deficient patients (GSD IXa) showing an accumulation of fat in the liver that resolves with aging (2006), J. Hepatol., 45, 851-855.
Organisms: Homo sapiens
Natural substrates and products: phosphorylase-b kinase deficient patients, suffering glycogen storage disease GSD IXa, show an accumulation of fat in the liver that resolves with aging, overview
Source tissue: liver
Names used: phosphorylase kinase-b

Nadeau, O.W.; Anderson, D.W.; Yang, Q.; Artigues, A.; Paschall, J.E.; Wyckoff, G.J.; McClintock, J.L.; Carlson, G.M. Evidence for the location of the allosteric activation switch in the multisubunit phosphorylase kinase complex from mass spectrometric identification of chemically crosslinked peptides (2007), J. Mol. Biol., 365, 1429-1445.
Organisms: Oryctolagus cuniculus
Protein: New Zealand white rabbits
Natural substrates and products: ATP + glycogen phosphorylase b -> ADP + phosphorylated glycogen phosphorylase b; the enzyme complex regulates glycogenolysis
Substrates and products: ATP + glycogen S peptide -> ADP + phosphorylated glycogen S peptide (synthetic peptide corresponding to residues 5-18 of its convertible region); subunit PhKalpha is autophosphorylated
Cofactors: ATP
Metals and ions: Ca2+; Mg2+
Activators (+): location of an allosteric activation switch in the multisubunit phosphorylase kinase complex, overview
Source tissue: psoas
Post-translational modification: phosphoprotein (subunit PhKalpha is autophosphorylated)
Variants: construction of PhKbeta subunit deletion mutants
Subunits: tetramer (the enzyme forms a (alphabetagammadelta)4 complex, location of an allosteric activation switch in the multisubunit phosphorylase kinase complex, overview)
pH optimum: 6.8 (assay at, substrate glycogen phosphorylase b); 8.3 (assay at, substrate glycogen S peptide)
Temperature optimum: 30 °C (assay at)
Cloning: two-hybrid plasmid construction of fusions containing the PhK beta subunit and its deletion mutants and expression in a yeast two-hybrid system
Purification: native enzyme from psoas muscle
Names used: PhK

Wang, H.; Brautigan, D.L. Peptide microarray analysis of substrate specificity of the transmembrane Ser/Thr kinase KPI-2 reveals reactivity with cystic fibrosis transmembrane conductance regulator and phosphorylase (2006), Mol. Cell. Proteomics, 5, 2124-2130.
Organisms: Homo sapiens
Natural substrates and products: ATP + phosphorylase b -> ADP + phosphorylated phosphorylase b; hormonal regulation of KPI-2, kinase KPI-2 reveals reactivity with cystic fibrosis transmembrane conductance regulator and phosphorylase
Substrates and products: ATP + phosphorylase b -> ADP + phosphorylated phosphorylase b (KPI-2 reacts with Ser residues either preceded by or followed by Pro residues, does not strictly require an adjacent Pro residue)
Cofactors: ATP
Metals and ions: Mg2+
Inhibitors (-): KPI-2 is inhibited in living cells by addition of nerve growth factor or serum
Localisation: membrane (KPI-2 is a transmembrane protein)
pH optimum: 7.4 (assay at)
Temperature optimum: 30 °C (assay at)
Cloning: expression of c-Myc-/His6-tagged full-length KPI-2 and minimal kinase fold, residues 137-407 plus an additional C-terminal segment in HEK-293 cells and in Spodoptera frugiperda Sf9 cells using the baculovirus transfection system
Purification: recombinant c-Myc-/His6-tagged full-length KPI-2 from Sf9 cells by nickel affinity and ion exchange chromatography, and gel filtration
Names used: kinase kinase/phosphatase/inhibitor-2; KPI-2 kinase; transmembrane Ser/Thr kinase KPI-2

Winchester, J.S.; Rouchka, E.C.; Rowland, N.S.; Rice, N.A. In silico characterization of phosphorylase kinase: evidence for an alternate intronic polyadenylation site in PHKG1 (2007), Mol. Genet. Metab., 92, 234-242.
Organisms: Homo sapiens
Natural substrates and products: correlation of gene transcriptional processing and catalytic regulation of PhK subunits, overview
Source tissue: adipose tissue; adrenal gland; bladder; blood; bone; bone marrow; brain; breast; cartilage; cervix; colon; connective tissue; eye; head (neck); heart; intestine; kidney; liver; lung; lymph node; lymphocyte; mammary gland; PhK shows a wide tissue distribution, expression of subunits, overview; mouth; nasopharynx; nerve; ovary; pancreas; pituitary gland; placenta; prostate gland; salivary gland; skeletal muscle; skin; small intestine; spleen; stomach; testis; thymus; thyroid gland; tongue (papillary); trachea; uterus
Cloning: PhK isozymes, DNA sequence and genomic localization determination and analysis, genetic organization, the genes encoding the alpha, beta, and gamma subunits of PhK undergo extensive transcriptional processing, e.g. exon 6 of PhKG1 is a 3' composite terminal exon due to the presence of weak polyadenylation and cleavage site in intron 6
Names used: PhK

Priddy, T.S.; Price, E.S.; Johnson, C.K.; Carlson, G.M. Single molecule analyses of the conformational substrates of calmodulin bound to the phosphorylase kinase complex (2007), Protein Sci., 16, 1017-1023.
Organisms: Oryctolagus cuniculus
Protein: New Zealand white rabbits
Cofactors: ATP
Metals and ions: Ca2+ (activates, the four integral delta subunits of the phosphorylase kinase complex are identical to calmodulin and confer Ca2+ sensitivity to the enzyme, but bind independently of Ca2+, Ca2+ influences the conformational substrates of the subunits, overview); Mg2+
Activators (+): Calmodulin (influences the conformational substrates of the subunits, overview)
Source tissue: psoas
Subunits: conformational substrates of PhK subunit bound or unbound to calmodulin and Ca2+, overview
pH optimum: 6.8-7 (assay at)
Temperature optimum: 22 °C (assay at room temperature)
Names used: PhK

Priddy, T.S.; Middaugh, C.R.; Carlson, G.M. Electrostatic changes in phosphorylase kinase induced by its obligatory allosteric activator Ca2+ (2007), Protein Sci., 16, 517-527.
Organisms: Oryctolagus cuniculus
Protein: New Zealand white rabbits
Natural substrates and products: ATP + glycogen phosphorylase b -> ADP + phosphorylated glycogen phosphorylase b
Substrates and products: ATP + glycogen phosphorylase b -> ADP + phosphorylated glycogen phosphorylase b (the hexadecameric enzyme complex that catalyzes the phosphorylation and activation of glycogen phosphorylase b)
Cofactors: ATP
Metals and ions: Ca2+ (is an obligatory allosteric activator absolutely required by the enzyme, Ca2+ activates PhK by binding to its nondissociable calmodulin subunits, it couples the cascade activation of glycogenolysis with muscle contraction, enzyme surface electrostatic properties of solvent accessible charged and polar groups are altered upon the binding of Ca2+ ions); Mg2+
Source tissue: psoas; skeletal muscle
Subunits: hexadecamer (tertiary and secondary structure of PhK measured in presence or absence of Ca2+, conformational changes induced by Ca2+, surface electrostatic properties of solvent accessible charged and polar groups are altered upon the binding of Ca2+ ions, overview)
Temperature optimum: reaction and conformation temperature dependence, overview
Names used: PhK

Boulatnikov, I.G.; Nadeau, O.W.; Daniels, P.J.; Sage, J.M.; Jeyasingham, M.D.; Villar, M.T.; Artigues, A.; Carlson, G.M. The regulatory beta subunit of phosphorylase kinase interacts with glyceraldehyde-3-phosphate dehydrogenase (2008), Biochemistry, 47, 7228-7236.
Organisms: Mus musculus, Oryctolagus cuniculus
Protein: New Zealand white rabbit [Oryctolagus cuniculus]
Natural substrates and products: glycogen phosphorylase b + ATP -> glycogen phosphorylase a + ADP (phosphorylates and activates glycogen phosphorylase b, couples muscle contraction with glycogen breakdown) [Mus musculus, Oryctolagus cuniculus]
Substrates and products: glyceraldehyde-3-phosphate dehydrogenase + ATP -> ? (phosphorylation is very slow, binds tightly to enzyme and acts as inhibitor for the phosphorylation of glycogen phosphorylase b) [Mus musculus, Oryctolagus cuniculus]; glycogen phosphorylase b + ATP -> glycogen phosphorylase a + ADP [Mus musculus, Oryctolagus cuniculus]; SDQEKRKQISVRGL + ATP -> ? (artificial substrate) [Oryctolagus cuniculus]
Metals and ions: Ca2+ (Ca2+-dependent reaction) [Mus musculus, Oryctolagus cuniculus]
Inhibitors (-): glyceraldehyde-3-phosphate dehydrogenase [Mus musculus, Oryctolagus cuniculus]
IC50: 0.00045 mM for glyceraldehyde-3-phosphate dehydrogenase [Oryctolagus cuniculus]
Source tissue: muscle (psoas muscle) [Oryctolagus cuniculus]; skeletal muscle (from back and leg) [Mus musculus]
Subunits: hexadecamer (alpha,beta, gamma,delta, 4 * 138400 + 4 * 125200 + 4 * 44700 + 4 * 16700, catalytic gamma subunit is controlled by its regulatory alpha and beta, and delta subunits, delta subunit is calmodulin) [Mus musculus, Oryctolagus cuniculus]
Molecular weight: 16700 Da (alpha,beta, gamma,delta, 4 * 138400 + 4 * 125200 + 4 * 44700 + 4 * 16700, catalytic gamma subunit is controlled by its regulatory alpha and beta, and delta subunits, delta subunit is calmodulin) [Mus musculus, Oryctolagus cuniculus]; 44700 Da (alpha,beta, gamma,delta, 4 * 138400 + 4 * 125200 + 4 * 44700 + 4 * 16700, catalytic gamma subunit is controlled by its regulatory alpha and beta, and delta subunits, delta subunit is calmodulin) [Mus musculus, Oryctolagus cuniculus]; 125200 Da (alpha,beta, gamma,delta, 4 * 138400 + 4 * 125200 + 4 * 44700 + 4 * 16700, catalytic gamma subunit is controlled by its regulatory alpha and beta, and delta subunits, delta subunit is calmodulin) [Mus musculus, Oryctolagus cuniculus]; 138400 Da (alpha,beta, gamma,delta, 4 * 138400 + 4 * 125200 + 4 * 44700 + 4 * 16700, catalytic gamma subunit is controlled by its regulatory alpha and beta, and delta subunits, delta subunit is calmodulin) [Mus musculus, Oryctolagus cuniculus]
Cloning: alpha, gamma, delta-trimer, complex is shown to be unable to phosphorylate glyceraldehyde-3-phosphate dehydrogenase [Oryctolagus cuniculus]
Names used: EC 2.7.1.38 (formerly, transferred to EC 2.7.11.19) [Mus musculus, Oryctolagus cuniculus]; PhK [Mus musculus, Oryctolagus cuniculus]; Phosphorylase b kinase [Mus musculus, Oryctolagus cuniculus]

Hendrickx, J.; Lee, P.; Keating, J.P.; Carton, D.; Sardharwalla, I.B.; Tuchman, M.; Baussan, C.; Willems, P.J. Complete genomic structure and mutational spectrum of PHKA2 in patients with x-linked liver glycogenosis type I and II (1999), Am. J. Hum. Genet., 64, 1541-15499.
Organisms: Homo sapiens
Protein: PHKA2 (P46019) (liver isoform, alpha subunit; patients with XLG I, with a deficiency in phosphorylase kinase activity in peripheral blood cells and liver; and with XLG II, with normal in vitro PHK activity in peripheral blood cells and with variable activity in liver)
Natural substrates and products: plays a regulatory role in a cascade of enzymatic reactions controlling glycogen breakdown
Metals and ions: Ca2+ (required, interacts with the delta subunit)
Source tissue: blood (peripheral blood cells); liver
Variants: DELTA189-190 (naturally occurring mutation in XLG II patient, increased activity blood cells); E1125K (naturally occurring mutation in XLG I patient, low activity in blood cells); Q1169X (naturally occurring mutation in XLG I patient, CAG codon is replaced by a TAG stop codon, very low activity in blood cells); R295H (naturally occurring mutation in XLG I and XLG II patients, very low activity in blood cells and liver)
Subunits: hexadecamer (4 * alpha + 4 * beta + 4 * gamma + 4 * delta)
Names used: EC 2.7.1.38 (formerly, transferred to EC 2.7.11.19); PhK

Chebotareva, N.A.; Meremyanin, A.V.; Makeeva, V.F.; Livanova, N.B.; Kurganov, B.I. Cooperative self-association of phosphorylase kinase from rabbit skeletal muscle (2008), Biophys. Chem., 133, 45-53.
Organisms: Oryctolagus cuniculus
Natural substrates and products: glycogen phosphorylase b + ATP -> glycogen phosphorylase a + ADP (catalyzes phosphorylation and activation of glycogen phosphorylase b and hence plays a key role in the cascade system of regulation of glycogen metabolism)
Cofactors: capable of binding FAD, binding of FAD suppresses self association of enzyme
Metals and ions: Ca2+ (induces association, obligatory allosteric activator, binds to an integral, nondissociable molecule of calmodulin (delta-subunit), and thus reveals the protein kinase activity of the catalytic gamma-subunit, which in the absence of Ca2+ ions is constrained by the regulatory alpha- and beta-subunits); Mg2+ (induces association)
Activators (+): trimethylamin N-oxide induces association
Inhibitors (-): EGTA (addition of EGTA reverses Ca2+ induced association); NaCl (100 mM NaCl suppresses effect of Ca2+ and Mg2+)
Source tissue: skeletal muscle
Subunits: hexadecamer (4 * alpha + 4 * beta + 4 * gamma + 4 * delta)
Storage: 20 °C, 25 mM Na-glycerol phosphate buffer, pH 7.05, 1 mM EDTA, 0.5 mM 2-mercaptoetanol, 50% glycerol, stored for 3 weeks
Names used: EC 2.7.1.38 (formerly, transferred to EC 2.7.11.19); PhK

Nadeau, O.W.; Wyckoff, G.J.; Paschall, J.E.; Artigues, A.; Sage, J.; Villar, M.T.; Carlson, G.M. CrossSearch, a user-friendly search engine for detecting chemically cross-linked peptides in conjugated proteins (2008), Mol. Cell. Proteomics, 7, 739-749.
Organisms: Oryctolagus cuniculus
Protein: New Zealand white rabbit
Source tissue: muscle (psoas muscle)
Subunits: hexadecamer (4 * alpha + 4 * 125000 (beta) + 4 * gamma + 4 * delta, beta-gamma-conjugate 1700000 Da, SDS-PAGE)
Molecular weight: 125000 Da (4 * alpha + 4 * 125000 (beta) + 4 * gamma + 4 * delta, beta-gamma-conjugate 1700000 Da, SDS-PAGE)
Storage: -80°C, 50 mM Hepes, pH 6.8, 0.2 mM EDTA, 10% sucrose
Names used: EC 2.7.1.38 (formerly, transferred to EC 2.7.11.19); PhK

Akman, H.O.; Sampayo, J.N.; Ross, F.A.; Scott, J.W.; Wilson, G.; Benson, L.; Bruno, C.; Shanske, S.; Hardie, D.G.; Dimauro, S. Fatal infantile cardiac glycogenosis with phosphorylase kinase deficiency and a mutation in the gamma2-subunit of AMP-activated protein kinase (2007), Pediatr. Res., 62, 499-504.
Organisms: Homo sapiens
Protein: 10 week old girl with severe hypertrophy of the septal and atrial walls, progressive ventricular wall thickening, girl died at the age of 5 month from aspiration pneumonia, decreased activity of phosphorylase kinase
Natural substrates and products: involved in the activation of phosphorylase
Localisation: cytoplasm
Source tissue: myocardium (postmortem tissue, 8fold increase in glycogen concentration and no detectable phosphorylase kinase activity)
Variants: R384T (naturally occurring mutation)
Subunits: hexadecamer (4 * alpha + 4 * beta + 4 * gamma + 4 * delta)
Names used: EC 2.7.1.38 (formerly, transferred to EC 2.7.11.19); PhK; Phosphorylase b kinase

Liu, W.; Priddy, T.S.; Carlson, G.M. Physicochemical changes in phosphorylase kinase associated with its activation (2008), Protein Sci., 17, 2111-2119.
Organisms: Oryctolagus cuniculus
Protein: New Zealand white rabbit
Natural substrates and products: glycogen phosphorylase b + ATP -> glycogen phosphorylase a + ADP (regulates energy production through its Ca2+-dependent activation of glycogen phosphorylase in the cascade activation of glycogenolysis, only known kinase that activates glycogen phosphorylase b)
Metals and ions: Ca2+ (required, binds to the delta subunit)
Source tissue: muscle
Subunits: hexadecamer (alpha,beta, gamma,delta, 4 * 138400 + 4 * 125200 + 4 * 44700 + 4 * 17700, catalytic gamma subunit is controlled by its regulatory alpha and beta, and delta subunits)
Molecular weight: 17700 Da (alpha,beta, gamma,delta, 4 * 138400 + 4 * 125200 + 4 * 44700 + 4 * 17700, catalytic gamma subunit is controlled by its regulatory alpha and beta, and delta subunits); 44700 Da (alpha,beta, gamma,delta, 4 * 138400 + 4 * 125200 + 4 * 44700 + 4 * 17700, catalytic gamma subunit is controlled by its regulatory alpha and beta, and delta subunits); 125200 Da (alpha,beta, gamma,delta, 4 * 138400 + 4 * 125200 + 4 * 44700 + 4 * 17700, catalytic gamma subunit is controlled by its regulatory alpha and beta, and delta subunits); 138400 Da (alpha,beta, gamma,delta, 4 * 138400 + 4 * 125200 + 4 * 44700 + 4 * 17700, catalytic gamma subunit is controlled by its regulatory alpha and beta, and delta subunits)
pH range: 6.8-8.2 (activity increases dramatically when the pH is raised from 6.8 to 8.2)
Names used: EC 2.7.1.38 (formerly, transferred to EC 2.7.11.19); PhK

Carriere, C.; Mornon, J.; Venien-Bryan, C.; Boisset, N.; Callebaut, I. Calcineurin B-like domains in the large regulatory alpha /beta subunits of phosphorylase kinase (2008), Proteins Struct. Funct. Bioinform., 71, 1597-1606.
Organisms: Aedes aegypti, Caenorhabditis elegans, Oryctolagus cuniculus, Oryza sativa, Takifugu rubripes, Tetraodon nigroviridis
Protein: Q171G3 [Aedes aegypti]; phka-1 (P34335) (alpha subunit) [Caenorhabditis elegans]; PHKB (P12798), PHKA1 (P18688) (PHKB (P12798): beta subunit; PHKA1 (P18688): alpha subunit) [Oryctolagus cuniculus]; OsI_02550 (A2WRR1) (hypothetical protein) [Oryza sativa]; phka2 (Q9W6R1) (alpha subunit) [Takifugu rubripes]; Q4S8G1 (fragment of the beta subunit) [Tetraodon nigroviridis]
Natural substrates and products: glycogen phosphorylase b + ATP -> glycogen phosphorylase a + ADP (catalyzes phosphorylation and activation of glycogen phosphorylase b) [Oryctolagus cuniculus, Takifugu rubripes, Caenorhabditis elegans, Oryza sativa, Tetraodon nigroviridis, Aedes aegypti]
Metals and ions: Ca2+ (required) [Oryctolagus cuniculus, Takifugu rubripes, Caenorhabditis elegans, Oryza sativa, Tetraodon nigroviridis, Aedes aegypti]
Source tissue: liver [Takifugu rubripes, Caenorhabditis elegans]; skeletal muscle [Oryctolagus cuniculus]
Subunits: hexadecamer (4 * alpha + 4 * beta + 4 * gamma + 4 * delta, gamma subunit is the catalytic subunit, alpha, beta and delta subunits are regulatory) [Oryctolagus cuniculus, Takifugu rubripes, Caenorhabditis elegans, Oryza sativa, Tetraodon nigroviridis, Aedes aegypti]
Names used: EC 2.7.1.38 (formerly, transferred to EC 2.7.11.19) [Oryctolagus cuniculus, Takifugu rubripes, Caenorhabditis elegans, Oryza sativa, Tetraodon nigroviridis, Aedes aegypti]; PhK [Oryctolagus cuniculus, Takifugu rubripes, Caenorhabditis elegans, Oryza sativa, Tetraodon nigroviridis, Aedes aegypti]

Chebotareva, N.A.; Meremyanin, A.V.; Makeeva, V.F.; Eronina, T.B.; Kurganov, B.I. Glycogen phosphorylase b and phosphorylase kinase binding to glycogen under molecular crowding conditions. Inhibitory effect of FAD (2009), Biochemistry, 74, 562-568.
Organisms: Oryctolagus cuniculus
Substrates and products: ATP + glycogen phosphorylase b -> ADP + phosphorylated glycogen phosphorylase b (PhK catalyzes the Ca2+- and cAMP-dependent glycogen phosphorylase b phosphorylation and activation)
Cofactors: ATP
Metals and ions: Ca2+ (required for activity)
Activators (+): cAMP (dependent on)
Inhibitors (-): FAD (FAD at high concentrations completely inhibits the second stage of enzyme binding to glycogen particles containing glycogen phosphorylase b, the inhibitory effect of FAD is not complete and reaches a maximal value at FAD concentrations around 0.03 mM)
Source tissue: skeletal muscle
Purification: DEAE Toyopearl 650M column chromatography
Names used: EC 2.7.1.38 (formerly); PhK; phosphorylase kinase

Venien-Bryan, C.; Jonic, S.; Skamnaki, V.; Brown, N.; Bischler, N.; Oikonomakos, N.G.; Boisset, N.; Johnson, L.N. The structure of phosphorylase kinase holoenzyme at 9.9 A resolution and location of the catalytic subunit and the substrate glycogen phosphorylase (2009), Structure, 17, 117-127.
Organisms: Oryctolagus cuniculus
Protein: PHKG1 (P00518)
Substrates and products: ATP + glycogen phosphorylase b -> ADP + glycogen phosphorylase a (the enzyme catalyzes the phosphorylation of inactive glycogen phosphorylase b on Ser-14 resulting in the formation of active glycogen phosphorylase a)
Cofactors: ATP
Metals and ions: Ca2+ (activated by Ca2+)
KM: 0.0093 mM for glycogen phosphorylase b (at pH 8.2 in the presence of calcium); 0.042 mM for ATP (at pH 8.2 in the presence of calcium)
kcat: 97 s-1 for ATP (at pH 8.2 in the presence of calcium); 134 s-1 for glycogen phosphorylase b (at pH 8.2 in the presence of calcium)
Source tissue: skeletal muscle
Subunits: heterotetramer (x-ray crystallography)
Molecular weight: 130000 Da (gel filtration)
pH optimum: 8.2
pH stability: 6.8 (PhK is almost inactive at pH 6.8)
Names used: PhK

Nadeau, O.W.; Lane, L.A.; Xu, D.; Sage, J.; Priddy, T.S.; Artigues, A.; Villar, M.T.; Yang, Q.; Robinson, C.V.; Zhang, Y.; Carlson, G.M. Structure and location of the regulatory beta subunits in the (alphabetagammadelta)4 phosphorylase kinase complex (2012), J. Biol. Chem., 287, 36651-36661.
Organisms: Oryctolagus cuniculus
Protein: PHKB (P12798) (phosphorylase b kinase regulatory subunit beta)
Function: physiological function (the enzyme regulates glycogenolysis in skeletal muscle)
Source tissue: psoas
Subunits: hexadecamer (the beta subunit is helical and forms the 4-bridged core in the (alphabetagammadelta)4 kinase complex. Activity of the catalytic gamma subunit is regulated by allosteric activators targeting the regulatory alpha beta and delta subunits)
Names used: PhK

Lane, L.A.; Nadeau, O.W.; Carlson, G.M.; Robinson, C.V. Mass spectrometry reveals differences in stability and subunit interactions between activated and nonactivated conformers of the (alphabetagammadelt)4 phosphorylase kinase complex (2012), Mol. Cell. Proteomics, 11, 1768-1776.
Organisms: Oryctolagus cuniculus
Function: physiological function (the phosphorylase kinase enzyme complex regulates glycogenolysis)
Source tissue: psoas
Post-translational modification: phosphoprotein (autophosphorylation results in a 40fold activation of phosphorylase conversion at pH 6.8)
Subunits: hexadecamer (4 * 138325 (alpha), 4 * 125084 (beta), 4 * 44643 (gamma), 4 * 16696 (delta), (alphabetagammadelta)4, calculated from sequence, the phosphorylase kinase enzyme complex is composed of four copies each of four distinct subunits (alpha, beta, gamma and delta). The catalytic protein kinase subunit within this complex is gamma, and its activity is regulated by the three remaining subunits, which are targeted by allosteric activators from neuronal, metabolic, and hormonal signaling pathways. The network of contacts among subunits differs significantly between the nonactivated and phospho-activated conformers of the enzyme, with the latter revealing new interprotomeric contact patterns for the beta subunit, the predominant subunit responsible for activation of the enzyme complex by phosphorylation); hexadecamer (4 * 138792 (alpha), 4 * 125602 (beta), 4 * 44667 (gamma), 4 * 16787 (delta), (alphabetagammadelta)4, non-activated enzyme, mass spectrometry); hexadecamer (4 * 139358 (alpha), 4 * 125660 (beta), 4 * 44669 (gamma), 4 * 16784 (delta), (alphabetagammadelta)4, phospho-activated enzyme, mass spectrometry)
Molecular weight: 16696 Da (4 * 138325 (alpha), 4 * 125084 (beta), 4 * 44643 (gamma), 4 * 16696 (delta), (alphabetagammadelta)4, calculated from sequence, the phosphorylase kinase enzyme complex is composed of four copies each of four distinct subunits (alpha, beta, gamma and delta). The catalytic protein kinase subunit within this complex is gamma, and its activity is regulated by the three remaining subunits, which are targeted by allosteric activators from neuronal, metabolic, and hormonal signaling pathways. The network of contacts among subunits differs significantly between the nonactivated and phospho-activated conformers of the enzyme, with the latter revealing new interprotomeric contact patterns for the beta subunit, the predominant subunit responsible for activation of the enzyme complex by phosphorylation); 16784 Da (4 * 139358 (alpha), 4 * 125660 (beta), 4 * 44669 (gamma), 4 * 16784 (delta), (alphabetagammadelta)4, phospho-activated enzyme, mass spectrometry); 16787 Da (4 * 138792 (alpha), 4 * 125602 (beta), 4 * 44667 (gamma), 4 * 16787 (delta), (alphabetagammadelta)4, non-activated enzyme, mass spectrometry); 44643 Da (4 * 138325 (alpha), 4 * 125084 (beta), 4 * 44643 (gamma), 4 * 16696 (delta), (alphabetagammadelta)4, calculated from sequence, the phosphorylase kinase enzyme complex is composed of four copies each of four distinct subunits (alpha, beta, gamma and delta). The catalytic protein kinase subunit within this complex is gamma, and its activity is regulated by the three remaining subunits, which are targeted by allosteric activators from neuronal, metabolic, and hormonal signaling pathways. The network of contacts among subunits differs significantly between the nonactivated and phospho-activated conformers of the enzyme, with the latter revealing new interprotomeric contact patterns for the beta subunit, the predominant subunit responsible for activation of the enzyme complex by phosphorylation); 44667 Da (4 * 138792 (alpha), 4 * 125602 (beta), 4 * 44667 (gamma), 4 * 16787 (delta), (alphabetagammadelta)4, non-activated enzyme, mass spectrometry); 44669 Da (4 * 139358 (alpha), 4 * 125660 (beta), 4 * 44669 (gamma), 4 * 16784 (delta), (alphabetagammadelta)4, phospho-activated enzyme, mass spectrometry); 125084 Da (4 * 138325 (alpha), 4 * 125084 (beta), 4 * 44643 (gamma), 4 * 16696 (delta), (alphabetagammadelta)4, calculated from sequence, the phosphorylase kinase enzyme complex is composed of four copies each of four distinct subunits (alpha, beta, gamma and delta). The catalytic protein kinase subunit within this complex is gamma, and its activity is regulated by the three remaining subunits, which are targeted by allosteric activators from neuronal, metabolic, and hormonal signaling pathways. The network of contacts among subunits differs significantly between the nonactivated and phospho-activated conformers of the enzyme, with the latter revealing new interprotomeric contact patterns for the beta subunit, the predominant subunit responsible for activation of the enzyme complex by phosphorylation); 125602 Da (4 * 138792 (alpha), 4 * 125602 (beta), 4 * 44667 (gamma), 4 * 16787 (delta), (alphabetagammadelta)4, non-activated enzyme, mass spectrometry); 125660 Da (4 * 139358 (alpha), 4 * 125660 (beta), 4 * 44669 (gamma), 4 * 16784 (delta), (alphabetagammadelta)4, phospho-activated enzyme, mass spectrometry); 138325 Da (4 * 138325 (alpha), 4 * 125084 (beta), 4 * 44643 (gamma), 4 * 16696 (delta), (alphabetagammadelta)4, calculated from sequence, the phosphorylase kinase enzyme complex is composed of four copies each of four distinct subunits (alpha, beta, gamma and delta). The catalytic protein kinase subunit within this complex is gamma, and its activity is regulated by the three remaining subunits, which are targeted by allosteric activators from neuronal, metabolic, and hormonal signaling pathways. The network of contacts among subunits differs significantly between the nonactivated and phospho-activated conformers of the enzyme, with the latter revealing new interprotomeric contact patterns for the beta subunit, the predominant subunit responsible for activation of the enzyme complex by phosphorylation)
Molecular weight: 138792 Da (4 * 138792 (alpha), 4 * 125602 (beta), 4 * 44667 (gamma), 4 * 16787 (delta), (alphabetagammadelta)4, non-activated enzyme, mass spectrometry); 139358 Da (4 * 139358 (alpha), 4 * 125660 (beta), 4 * 44669 (gamma), 4 * 16784 (delta), (alphabetagammadelta)4, phospho-activated enzyme, mass spectrometry); 1299000 Da (calculated from sequence, hexadecameric complex); 1305000 Da (mass spectrometry, hexadecameric complex)
Storage: -80°C in 50 mM HEPES buffer (pH 6.8, 10% w/v sucrose, and 0.2 mM EDTA)